Felbamate (cpd04672) in ModelSEED biochemistry

formula C11H14N2O4, charge 0, mass 238.0; SMILES NC(=O)OCC(COC(N)=O)c1ccccc1; InChIKey WKGXYQFOCVYPAC-UHFFFAOYSA-N

KEGG C07501

Formed in:
- 2-Phenyl-1,3-propanediol monocarbamate => Felbamate (rxn11833)
Consumed in:
- NADPH + O2 + H+ + Felbamate => H2O + NADP + p-Hydroxyfelbamate (rxn11831, EC 1.14.14.1)
- NADPH + O2 + H+ + Felbamate => H2O + NADP + 2-Hydroxyfelbamate (rxn11832, EC 1.14.14.1)
- H2O + H+ + Felbamate => CO2 + NH3 + 2-Phenyl-1,3-propanediol monocarbamate (rxn12035)